AVPR1B (Homo sapiens): relations recorded in Comparative Toxicogenomics Database
Pathway Commons computed the links between genes from records about chemicals. Many just mean that two genes share a chemical or a treatment in the cited papers.

AVPR1B is affected by acetamides; benzo[a]pyrene [PMID 27901495, 30157460]; endocannabinoid [PMID 30102254]; paracetamol [PMID 26690555]; quinazolines; sodium arsenite [PMID 29301061]; valproic acid [PMID 29154799].
AVPR1B is in a complex with AVP.